Pathway: CTP biosynthesis via de novo pathway
Organism: Escherichia coli (strain SE11)

Class: Pyrimidine metabolism

Sub-pathway: CTP from UDP
Step 2 of 2: CTP synthase, gene pyrG (ECSE_3038), UniProt B6I6H6, EC 6.3.4.2
  UTP + L-glutamine + ATP + H2O = CTP + L-glutamate + ADP + phosphate + 2 H(+) [RHEA:26426]
  L-glutamine + H2O = L-glutamate + NH4(+) [RHEA:15889]
  UTP + NH4(+) + ATP = CTP + ADP + phosphate + 2 H(+) [RHEA:16597]
  Regulation: Allosterically activated by GTP, when glutamine is the substrate; GTP has no effect on the reaction when ammonia is the substrate. The allosteric effector GTP functions by stabilizing the protein conformation that binds the tetrahedral intermediate(s) formed during glutamine hydrolysis. Inhibited by the product CTP, via allosteric rather than competitive inhibition.
  Evidence for the pathway: by sequence model
